Ligand: A-794278
Type: synthetic organic

Targets:
1. mGlu1 receptor [GRM1] (allosteric modulator, negative; pIC50 8.0; human; PMID 16279797)
2. mGlu1 receptor [Grm1] (allosteric modulator, negative; pKi 8.3; rat; PMID 18054908)